EC 6.2.1.43: 2-hydroxy-7-methoxy-5-methyl-1-naphthoate-CoA ligase (BRENDA)
Reaction: ATP + 2-hydroxy-7-methoxy-5-methyl-1-naphthoate + CoA = AMP + diphosphate + 2-hydroxy-7-methoxy-5-methyl-1-naphthoyl-CoA
Class: Ligases > Forming carbon-sulfur bonds > Acid-thiol ligases
Synonyms: naphthoic acid/coenzyme A ligase, naphthoyl CoA ligase, NcsB2

Protein:
- Streptomyces carzinostaticus, Streptomyces carzinostaticus ATCC 15944 [Cooke 2007]

Natural substrates and products:
- ATP + 2-hydroxy-7-methoxy-5-methyl-1-naphthoate + CoA -> AMP + diphosphate + 2-hydroxy-7-methoxy-5-methyl-1-naphthoyl-CoA (100% activity); Streptomyces carzinostaticus, Streptomyces carzinostaticus ATCC 15944 [Cooke 2007]
- ATP + 2-hydroxy-7-methoxy-5-methyl-1-naphthoate + CoA -> AMP + diphosphate + 2-hydroxy-7-methoxy-5-methyl-1-naphthoyl-CoA (the enzyme is involved in the biosynthesis of the enediyne antitumor antibiotic neocarzinostatin); Streptomyces carzinostaticus, Streptomyces carzinostaticus ATCC 15944 [Cooke 2007]

Substrates and products:
- ATP + 1-naphthoate + CoA -> AMP + diphosphate + 1-naphthoyl-CoA (kcat/Km is 0.6% compared to the wild-type value); Streptomyces carzinostaticus [Cooke 2007]
- ATP + 2,7-dihydroxy-5-methyl-1-naphthoate + CoA -> AMP + diphosphate + 2,7-dihydroxy-5-methyl-1-naphthoyl-CoA (kcat/Km is 47% compared to the wild-type value); Streptomyces carzinostaticus, Streptomyces carzinostaticus ATCC 15944 [Cooke 2007]
- ATP + 2,7-dihydroxy-5-methylnaphthalene-1-carboxylic acid + CoA -> AMP + diphosphate + ? (47% activity compared to 2-hydroxy-7-methoxy-5-methyl-1-naphthoate); Streptomyces carzinostaticus [Cooke 2007]
- ATP + 2-hydroxy-1-naphthoate + CoA -> AMP + diphosphate + 2-hydroxy-1-naphthoyl-CoA (kcat/Km is 1.3% compared to the wild-type value); Streptomyces carzinostaticus, Streptomyces carzinostaticus ATCC 15944 [Cooke 2007]
- ATP + 2-hydroxy-5,7-dimethoxy-1-naphthoate + CoA -> AMP + diphosphate + 2-hydroxy-5,7-dimethoxy-1-naphthoyl-CoA (kcat/Km is 35% compared to the wild-type value); Streptomyces carzinostaticus [Cooke 2007]
- ATP + 2-hydroxy-5,7-dimethoxynaphthalene-1-carboxylic acid + CoA -> AMP + diphosphate + ? (35% activity compared to 2-hydroxy-7-methoxy-5-methyl-1-naphthoate); Streptomyces carzinostaticus [Cooke 2007]
- ATP + 2-hydroxy-5-methyl-1-naphthoate + CoA -> AMP + diphosphate + 2-hydroxy-5-methyl-1-naphthoyl-CoA (kcat/Km is 50% compared to the wild-type value); Streptomyces carzinostaticus [Cooke 2007]
- ATP + 2-hydroxy-5-methylnaphthalene-1-carboxylic acid + CoA -> AMP + diphosphate + ? (50% activity compared to 2-hydroxy-7-methoxy-5-methyl-1-naphthoate); Streptomyces carzinostaticus [Cooke 2007]
- ATP + 2-hydroxy-7-methoxy-1-naphthoate + CoA -> AMP + diphosphate + 2-hydroxy-7-methoxy-1-naphthoyl-CoA (kcat/Km is 5% compared to the wild-type value); Streptomyces carzinostaticus [Cooke 2007]
- ATP + 2-hydroxy-7-methoxy-5-methyl-1-naphthoate + CoA -> AMP + diphosphate + 2-hydroxy-7-methoxy-5-methyl-1-naphthoyl-CoA; Streptomyces carzinostaticus, Streptomyces carzinostaticus ATCC 15944 [Cooke 2007]
- ATP + 2-hydroxy-7-methoxynaphthalene-1-carboxylic acid + CoA -> AMP + diphosphate + ? (4.8% activity compared to 2-hydroxy-7-methoxy-5-methyl-1-naphthoate); Streptomyces carzinostaticus [Cooke 2007]
- ATP + 2-hydroxynaphthalene-1-carboxylic acid + CoA -> AMP + diphosphate + ? (1.3% activity compared to 2-hydroxy-7-methoxy-5-methyl-1-naphthoate); Streptomyces carzinostaticus [Cooke 2007]
- ATP + naphthalene-1-carboxylic acid + CoA -> AMP + diphosphate + ? (0.58% activity compared to 2-hydroxy-7-methoxy-5-methyl-1-naphthoate); Streptomyces carzinostaticus [Cooke 2007]

KM:
- 0.00025 mM for 2-hydroxy-5-methyl-1-naphthoate (pH 8.0, 24°C); Streptomyces carzinostaticus [Cooke 2007]
- 0.00025 mM for 2-hydroxy-5-methylnaphthalene-1-carboxylic acid (pH and temperature not specified in the publication); Streptomyces carzinostaticus [Cooke 2007]
- 0.00059 mM for 2-hydroxy-7-methoxy-5-methyl-1-naphthoate (pH 8.0, 24°C); Streptomyces carzinostaticus [Cooke 2007]
- 0.00059 mM for 2-hydroxy-7-methoxy-5-methyl-1-naphthoate (pH and temperature not specified in the publication); Streptomyces carzinostaticus [Cooke 2007]
- 0.0011 mM for 2-hydroxy-5,7-dimethoxy-1-naphthoate (pH 8.0, 24°C); Streptomyces carzinostaticus [Cooke 2007]
- 0.0011 mM for 2-hydroxy-5,7-dimethoxynaphthalene-1-carboxylic acid (pH and temperature not specified in the publication); Streptomyces carzinostaticus [Cooke 2007]
- 0.0023 mM for 2-hydroxy-7-methoxy-1-naphthoate (pH 8.0, 24°C); Streptomyces carzinostaticus [Cooke 2007]
- 0.0023 mM for 2-hydroxy-7-methoxynaphthalene-1-carboxylic acid (pH and temperature not specified in the publication); Streptomyces carzinostaticus [Cooke 2007]
- 0.0031 mM for 2,7-dihydroxy-5-methyl-1-naphthoate (pH 8.0, 24°C); Streptomyces carzinostaticus [Cooke 2007]
- 0.0031 mM for 2,7-dihydroxy-5-methylnaphthalene-1-carboxylic acid (pH and temperature not specified in the publication); Streptomyces carzinostaticus [Cooke 2007]
- 0.0034 mM for 2-hydroxy-1-naphthoate (pH 8.0, 24°C); Streptomyces carzinostaticus [Cooke 2007]
- 0.0034 mM for 2-hydroxynaphthalene-1-carboxylic acid (pH and temperature not specified in the publication); Streptomyces carzinostaticus [Cooke 2007]
- 0.018 mM for 1-naphthoate (pH 8.0, 24°C); Streptomyces carzinostaticus [Cooke 2007]
- 0.018 mM for Naphthalene-1-carboxylic acid (pH and temperature not specified in the publication); Streptomyces carzinostaticus [Cooke 2007]

kcat:
- 0.047 s-1 for 2-hydroxy-1-naphthoate (pH 8.0, 24°C); Streptomyces carzinostaticus [Cooke 2007]
- 0.05 s-1 for 2-hydroxynaphthalene-1-carboxylic acid (pH and temperature not specified in the publication); Streptomyces carzinostaticus [Cooke 2007]
- 0.11 s-1 for 1-naphthoate (pH 8.0, 24°C); Streptomyces carzinostaticus [Cooke 2007]
- 0.11 s-1 for Naphthalene-1-carboxylic acid (pH and temperature not specified in the publication); Streptomyces carzinostaticus [Cooke 2007]
- 0.118 s-1 for 2-hydroxy-7-methoxy-1-naphthoate (pH 8.0, 24°C); Streptomyces carzinostaticus [Cooke 2007]
- 0.12 s-1 for 2-hydroxy-7-methoxynaphthalene-1-carboxylic acid (pH and temperature not specified in the publication); Streptomyces carzinostaticus [Cooke 2007]
- 0.135 s-1 for 2-hydroxy-5-methyl-1-naphthoate (pH 8.0, 24°C); Streptomyces carzinostaticus [Cooke 2007]
- 0.135 s-1 for 2-hydroxy-5-methylnaphthalene-1-carboxylic acid (pH and temperature not specified in the publication); Streptomyces carzinostaticus [Cooke 2007]
- 0.42 s-1 for 2-hydroxy-5,7-dimethoxy-1-naphthoate (pH 8.0, 24°C); Streptomyces carzinostaticus [Cooke 2007]
- 0.42 s-1 for 2-hydroxy-5,7-dimethoxynaphthalene-1-carboxylic acid (pH and temperature not specified in the publication); Streptomyces carzinostaticus [Cooke 2007]
- 0.63 s-1 for 2-hydroxy-7-methoxy-5-methyl-1-naphthoate (pH 8.0, 24°C); Streptomyces carzinostaticus [Cooke 2007]
- 0.63 s-1 for 2-hydroxy-7-methoxy-5-methyl-1-naphthoate (pH and temperature not specified in the publication); Streptomyces carzinostaticus [Cooke 2007]
- 1.55 s-1 for 2,7-dihydroxy-5-methyl-1-naphthoate (pH 8.0, 24°C); Streptomyces carzinostaticus [Cooke 2007]
- 1.55 s-1 for 2,7-dihydroxy-5-methylnaphthalene-1-carboxylic acid (pH and temperature not specified in the publication); Streptomyces carzinostaticus [Cooke 2007]

kcat/KM:
- 1068 mM-1 s-1 for 2-hydroxy-7-methoxy-5-methyl-1-naphthoate (pH 8.0, 24°C); Streptomyces carzinostaticus [Cooke 2007]
- 13.8 mM-1 s-1 for 2-hydroxy-1-naphthoate (pH 8.0, 24°C); Streptomyces carzinostaticus [Cooke 2007]
- 382 mM-1 s-1 for 2-hydroxy-5,7-dimethoxy-1-naphthoate (pH 8.0, 24°C); Streptomyces carzinostaticus [Cooke 2007]
- 500 mM-1 s-1 for 2,7-dihydroxy-5-methyl-1-naphthoate (pH 8.0, 24°C); Streptomyces carzinostaticus [Cooke 2007]
- 51.3 mM-1 s-1 for 2-hydroxy-7-methoxy-1-naphthoate (pH 8.0, 24°C); Streptomyces carzinostaticus [Cooke 2007]
- 540 mM-1 s-1 for 2-hydroxy-5-methyl-1-naphthoate (pH 8.0, 24°C); Streptomyces carzinostaticus [Cooke 2007]

Function:
- physiological function (the enzyme is involved in the biosynthesis of the enediyne antitumor antibiotic neocarzinostatin); Streptomyces carzinostaticus [Cooke 2007]

Cloning:
- expressed in Escherichia coli; Streptomyces carzinostaticus [Cooke 2007]
- expression in Escherichia coli; Streptomyces carzinostaticus [Cooke 2007]

Names used:
- naphthoic acid/coenzyme A ligase; Streptomyces carzinostaticus [Cooke 2007]
- naphthoyl CoA ligase; Streptomyces carzinostaticus [Cooke 2007]
- NcsB2; Streptomyces carzinostaticus [Cooke 2007]

References:
[Cooke 2007] Cooke, H.A.; Zhang, J.; Griffin, M.A.; Nonaka, K.; van Lanen, S.G.; Shen, B.; Bruner, S.D. Characterization of NcsB2 as a promiscuous naphthoic acid/coenzyme A ligase integral to the biosynthesis of the enediyne antitumor antibiotic neocarzinostatin (2007), J. Am. Chem. Soc., 129, 7728-7729.